Curated chemical-gene interactions, Comparative Toxicogenomics Database
Organism: Homo sapiens

Interactions in context:
- the compound analog inhibits the reaction [ABCB1 protein results in increased transport of Digoxin] (PMID 24380838)

Compound: ginsenoside F2 (MeSH C407883)
